A KEGG ortholog group

Functional classification:
* KEGG Orthology (KO) > Brite Hierarchies > Protein families: metabolism > Peptidases and inhibitors
* Peptidases and inhibitors > Metallo peptidases > Family M3

This ortholog is oligoendopeptidase F.
KEGG ortholog K08602
Symbol: pepF, pepB
EC: 3.4.24.-

Genes in model organisms:
* Bacillus subtilis subsp. subtilis 168: pepF

Cross-references:
* COG: COG1164

References:
* Monnet V et al. Biochemical and genetic characterization of PepF, an oligopeptidase from Lactococcus lactis. J Biol Chem 269:32070-6 (1994) PMID:7798200
